Glycyrrhizic Acid and Its Derivatives: Promising Candidates for the Management of Type 2 Diabetes Mellitus and Its Complications
Glycyrrhizic Acid and Its Derivatives: Promising Candidates for the Management of Type 2 Diabetes Mellitus and Its Complications. Dechao Tan, et al. Int J Mol Sci. 2022 Oct;23(19):10988. PMC9569462, F2

Schematic diagram showing the mechanisms of glycyrrhizic acid (GL) and its derivatives in improving insulin resistance in the liver and adipose tissue. GL and its derivatives act on the insulin receptor to regulate gluconeogenesis and enhance glycogen synthesis via PI3K/Akt signaling pathway, and increase glucose uptake via GLUT4, thus regulating glucose homeostasis. On the other hand, they increase lipolysis through PI3K/Akt/HSL pathway and reduce fatty acid synthesis through downregulating SREBP-1c/FAS/SCD1 pathway, thereby regulating lipid metabolism. Therefore, GL and its derivatives improve insulin resistance through improving glucose homeostasis and lipid metabolism. FAS: Fatty acid synthetase; G6Pase: Glucose-6-phosphatase; GLUT4: Glucose transporter 4; GSK-3β: Glycogen synthase kinase-3β; HSL: Hormone-sensitive lipase; IGF-1: Insulin-like growth factor 1; IL-6: Interleukin 6; IRS-1: Insulin receptor substrate 1; IRS-2: Insulin receptor substrate 2; PEPCK: Phosphoenolpyruvate carboxykinase; PI3K: Phosphoinositide 3-kinase; PTP1B: Protein tyrosine phosphatase 1B; SCD1: Stearoyl CoA desaturase 1; SREBP-1c: Sterol regulatory element-binding protein 1c; TNF-α: Tumor necrosis factor-α.

Text mining of the figure suggests these Mus musculus genes: ag, Fas, Scd1
